EC 3.4.23.24: Candidapepsin (BRENDA) (part 1 of 3)
Reaction: Preferential cleavage at the carboxyl of hydrophobic amino acids, but fails to cleave Leu15-Tyr, Tyr16-Leu and Phe24-Phe of insulin B chain. Activates trypsinogen, and degrades keratin
Class: Hydrolases > Acting on peptide bonds (peptidases) > Aspartic endopeptidases
Synonyms: EC 3.4.23.6, Candida albicans aspartic proteinase, Candida albicans carboxyl proteinase, Candida albicans secretory acid proteinase, Candida olea acid proteinase, Proteinase, Candida albicans aspartic, Proteinase, Candida aspartic, Proteinase, Candida olea aspartic, Aspartate protease, SAP, SAP1, SAP2, secreted aspartic protease, secreted aspartyl protease, SAP2X, Candida albicans-secreted aspartic proteinase, SAP5, secretory aspartyl proteinase SAP5p, SAP6, secretory aspartyl proteinase SAP6p, Sapp1p, secreted aspartic proteinase 2, candialbicin, Sap2p, secretory aspartyl proteinase SAP2p, SAP11, secretory aspartyl proteinase SAP1, secreted aspartic proteinase 1, SAP3, secretory aspartyl proteinase SAP3p, SAP4, secretory aspartyl proteinase SAP4p, Sap1p, Sap3p, Sap4p, Sap5p, Sap6p, Sap7p, Sap8p, Sap9p, Candidapepsin-1, Sapp2p, aspartic proteinase 3, aspartic protease 2, Sapt1p, aspartyl proteinase, aspartic protease Sap2p, aspartyl protease Sap2p, aspartyl protease Sap4, aspartic protease, aspartyl protease Sap5, aspartyl protease Sap6, secreted aspartyl proteinase, secretory aspartyl proteinase, Sap7, Sap9, secreted aspartic proteinase, candidapepsin-2, secreted aspartyl proteinases, secreted aspartyl peptidase, secreted aspartyl-type peptidase, secreted aspartic proteinase-2, secreted aspartic protease 1, SAPT1, SAPT2, SAPT3, SAPT4, secreted aspartyl proteinase2, Sap8, Sap10, aspartyl protease, Yps, yapsin, secreted aspartyl proteases, SAPP1, SAPP2, SAPP3, secreted aspartyl protease 9, S-aspartyl proteinase, secreted aspartic protease 2, secreted aspartyl proteinase 2, secreted aspartyl proteinase 5

Ruchel, R. Properties of a purified proteinase from the yeast Candida albicans (1981), Biochim. Biophys. Acta, 659, 99-113.
Organisms: Candida albicans, Candida albicans CBS-2730
Substrates and products: Albumin + H2O -> ? [Candida albicans, Candida albicans CBS-2730]; trypsinogen kinase activity [Candida albicans, Candida albicans CBS-2730]; not: horse ferritin [Candida albicans, Candida albicans CBS-2730]; clots milk at pH 5.5 [Candida albicans, Candida albicans CBS-2730]; Myeloma proteins of the type A1 and A2 + H2O -> ? [Candida albicans, Candida albicans CBS-2730]; Proteinase inhibitors of human serum + H2O -> ? [Candida albicans]
Activators (+): nonionic detergents (Triton X-100, Tween-80, Nonidet P-40, slight improvement of activity) [Candida albicans]
Inhibitors (-): 1,2-epoxy-3-(4-nitrophenoxy)propane (not) [Candida albicans]; methyl 2-diazoacetamidohexanoate [Candida albicans]; pepstatin [Candida albicans]; SDS (tolerated at 0.01% w/v, decrease of activity at 0.1% w/v, 1% completely destroys activity within a few min) [Candida albicans]
KM: 0.07 mM for albumin [Candida albicans]
Source tissue: culture supernatant [Candida albicans]
Post-translational modification: glycoprotein [Candida albicans]
Subunits: monomer (1 * 45000, Candida albicans, SDS-PAGE) [Candida albicans]
Molecular weight: 45000 Da (Candida albicans, nondenaturing PAGE) [Candida albicans]
pH optimum: 2.5-3.9 (hemoglobin) [Candida albicans]; 3.7 (bovine serum albumin) [Candida albicans]
pH stability: 8.4 (above, alkaline denaturation accompanied by dimerization) [Candida albicans]
Thermal stability: 37 °C (10 min, 85% loss of activity at pH 7.5, 5% loss of activity at pH 6.6 and 7.0) [Candida albicans]; 45 °C (10 min, complete loss of activity) [Candida albicans]
Stability: Stable in presence of non-ionic detergents [Candida albicans]; Stable to freeze-drying [Candida albicans]

Remold, H.; Fasold, H.; Staib, F. Purification and characterization of a proteolytic enzyme from Candida albicans (1968), Biochim. Biophys. Acta, 167, 399-406.
Organisms: Candida albicans
Substrates and products: Albumin + H2O -> ? (low side-chain specificity, preferential attack on hydrophobic amino acid residues); Oxidized insulin B-chain + H2O -> ? (low side-chain specificity, preferential attack on hydrophobic amino acid residues)
Inhibitors (-): heavy metal ions; p-bromophenacyl bromide; SH-blocking reagents
Molecular weight: 40000 Da (Candida albicans, gel filtration)
pH optimum: 3.2
Stability: Enzyme gradually loses activity by standing in solution in the cold or in the frozen state; Unstable to lyophilization; unstable to repeated freezing and thawing

Lott, T.J.; Page, L.S.; Boiron, P.; Benson, J.; Reiss, E. Nucleotide sequence of the Candida albicans aspartyl proteinase gene (1989), Nucleic Acids Res., 17, 1779.
Organisms: Candida albicans
Molecular weight: additional information

Wright, R.J.; Carne, A.; Hieber, A.D.; Lamont, I.L.; Emerson, G.W.; Sullivan, P.A. A second gene for a secreted aspartate proteinase in Candida albicans (1992), J. Bacteriol., 174, 7848-7853.
Organisms: Candida albicans
Protein: ATCC 10231; cloned and expressed in Escherichia coli TG1 and DH5alpha; ATCC 10261; two genes for a secreted aspartate proteinase PRA10 and PRA11
Natural substrates and products: the enzyme enables Candida albicans to use exogenous proteins as the sole source of nitrogen
Localisation: extracellular
Source tissue: culture medium
Molecular weight: nucleotide sequence of Candida albicans enzyme, PRA10 and PRA11
Cloning: Candida albicans ATCC 10231 and ATCC 10261, contain two genes for a secreted aspartate proteinase, PRA10 and PRA11, cloned and expressed in Escherichia coli TG1 and DH5alpha

White, T.C.; Miyasaki, S.H.; Agabian, N. Three distinct secreted aspartyl proteinases in Candida albicans (1993), J. Bacteriol., 175, 6126-6133.
Organisms: Candida albicans
Protein: three secreted aspartyl proteinases: Sap1, Sap2 and Sap3
Localisation: extracellular
Source tissue: culture medium
Post-translational modification: glycoprotein (number of potential N-linked glycosylation sites, Sap1: 0, Sap2: 2, Sap3: 1)
Subunits: x * 40000, Candida albicans, Sap1, SDS-PAGE, x * 41000, Candida albicans, Sap3, SDS-PAGE, x * 43000, Candida albicans, Sap2, SDS-PAGE
Molecular weight: Sap3; 40000 Da (x * 40000, Candida albicans, Sap1, SDS-PAGE, x * 41000, Candida albicans, Sap3, SDS-PAGE, x * 43000, Candida albicans, Sap2, SDS-PAGE); 41000 Da (x * 40000, Candida albicans, Sap1, SDS-PAGE, x * 41000, Candida albicans, Sap3, SDS-PAGE, x * 43000, Candida albicans, Sap2, SDS-PAGE); 43000 Da (x * 40000, Candida albicans, Sap1, SDS-PAGE, x * 41000, Candida albicans, Sap3, SDS-PAGE, x * 43000, Candida albicans, Sap2, SDS-PAGE)

Morrison, C.J.; Hurst, S.F.; Bragg, S.L.; Kuykendall, R.J.; Diaz, H.; McLaughlin, D.W.; Reiss, E. Purification and characterization of the extracellular aspartyl proteinase of Candida albicans: removal of extraneous proteins and cell wall mannoprotein and evidence for lack of glycosylation (1993), J. Gen. Microbiol., 139, 1177-1186.
Organisms: Candida albicans
Localisation: extracellular
Source tissue: culture medium
Post-translational modification: glycoprotein (not)

Homma, M.; Chibana, H.; Tanaka, K. Induction of extracellular proteinase in Candida albicans (1993), J. Gen. Microbiol., 139, 1187-1193.
Organisms: Candida albicans
Localisation: extracellular
Source tissue: culture medium
Molecular weight: 43000 Da (Candida albicans, the enzyme originates as a 45000 MW precursor protein which is processed to a 43000 protein prior to secretion)

Cutfield, S.; Marshall, C.; Moody, P.; Sullivan, P.; Cutfield, J. Crystallization of inhibited aspartic proteinase from Candida albicans (1993), J. Mol. Biol., 234, 1266-1269.
Organisms: Candida albicans
Crystal structure: of inhibited enzyme

Gotoh, T.; Kikuchi, K.; Kodama, K.; Konno, H.; Kakuta, T.; Koizumi, T.; Nojiro, K. Purification and properties of extracellular carboxyl proteinase secreted by Candida pulcherrima (1995), Biosci. Biotechnol. Biochem., 59, 367-371.
Organisms: Metschnikowia pulcherrima, Metschnikowia pulcherrima KSY 188-5
Protein: KSY 188-5 [Metschnikowia pulcherrima, Metschnikowia pulcherrima KSY 188-5]
Substrates and products: Bovine serum albumin + H2O -> ? [Metschnikowia pulcherrima, Metschnikowia pulcherrima KSY 188-5]; casein + H2O -> ? [Metschnikowia pulcherrima, Metschnikowia pulcherrima KSY 188-5]; Collagen + H2O -> ? [Metschnikowia pulcherrima, Metschnikowia pulcherrima KSY 188-5]; Hemoglobin + H2O -> ? [Metschnikowia pulcherrima, Metschnikowia pulcherrima KSY 188-5]; Keratin + H2O -> ? [Metschnikowia pulcherrima, Metschnikowia pulcherrima KSY 188-5]
Inhibitors (-): 1,2-epoxy-3-(4-nitrophenoxy)propane [Metschnikowia pulcherrima]; Diazoacetylnorleucine methyl ester (not) [Metschnikowia pulcherrima]; 2-mercaptoethanol; diisopropyl fluorophosphate; DTT; EDTA; iodoacetamide [Metschnikowia pulcherrima]; pepstatin (A) [Metschnikowia pulcherrima]
Localisation: extracellular [Metschnikowia pulcherrima]
Source tissue: culture supernatant [Metschnikowia pulcherrima]
Subunits: monomer (1 * 36500, Candida pulcherrima, SDS-PAGE) [Metschnikowia pulcherrima]
Molecular weight: 36000 Da (Candida pulcherrima, gel filtration) [Metschnikowia pulcherrima]; 36500 Da (1 * 36500, Candida pulcherrima, SDS-PAGE) [Metschnikowia pulcherrima]
pH optimum: 2.5-3.5 [Metschnikowia pulcherrima]
Temperature optimum: 45 °C (at pH 3.0) [Metschnikowia pulcherrima]
pH stability: 3-5 (37°C, 12 h, maximal stability) [Metschnikowia pulcherrima]; 6.5 (extremely unstable above) [Metschnikowia pulcherrima]
Thermal stability: 45 °C (pH 3.0, 30 min, stable up to) [Metschnikowia pulcherrima]
Storage: 0°C, stable for at least 2 weeks [Metschnikowia pulcherrima]

Portillo, F.; Gancedo, C. Purification and properties of three intracellular proteinases from Candida albicans (1986), Biochim. Biophys. Acta, 881, 229-235.
Organisms: Candida albicans
Protein: proteinase A
Substrates and products: azocasein + H2O -> ?; Azocoll + H2O -> ?; Hemoglobin + H2O -> ?; hide powder azure + H2O -> ?; synthetic anilides
Inhibitors (-): antipain (partial); not: soybean trypsin inhibitor; phenylmethylsulfonyl fluoride; tosyl-L-Phe chloromethyl ketone; pepstatin
Localisation: intracellular
Post-translational modification: glycoprotein
Subunits: monomer (1 * 55000-60000, Candida albicans, proteinase A, SDS-PAGE)
Molecular weight: 55000-60000 Da (Candida albicans, proteinase A, gel filtration)
pH optimum: 4-5.5 (chaotropic agents such as KSCN shift the pH optimum to 6.5)

Nelson, G.; Young, T.W. Extracellular acid and alkaline proteases from Candida olea (1987), J. Gen. Microbiol., 133, 1461-1469.
Organisms: Candida olea, Candida olea 148
Protein: 148 [Candida olea, Candida olea 148]
Inhibitors (-): 1,2-epoxy-3-(4-nitrophenoxy)propane (not) [Candida olea]; Diazoacetylnorleucine methyl ester [Candida olea]; compounds inhibiting serine, thiol or metallo proteases [Candida olea]; pepstatin [Candida olea]
Post-translational modification: glycoprotein (contains 11% carbohydrate) [Candida olea]
Subunits: monomer (1 * 29500, Candida olea, SDS-PAGE) [Candida olea]
Molecular weight: 29500 Da (1 * 29500, Candida olea, SDS-PAGE) [Candida olea]; 30900 Da (Candida olea, gel filtration) [Candida olea]
pH optimum: 3.3 (denatured hemoglobin) [Candida olea]
Temperature optimum: 42 °C (denatured hemoglobin) [Candida olea]
Temperature range: 42 °C (0°C: 5-10% of activity maximum, 42°C: activity maximum) [Candida olea]
pH stability: 8 (10 min, over 70% loss of activity) [Candida olea]; 9 (10 min, complete loss of activity) [Candida olea]
Thermal stability: 30 °C (pH 3.2, 60 min, slight loss of activity) [Candida olea]; 46 °C (inactivation above) [Candida olea]; 60 °C (almost 80% loss of activity after 10 min, complete loss of activity after 20 min) [Candida olea]

Ruechel, R.; Boening, B.; Jahn, E. Identification and partial characterization of two proteinases from the cell envelope of Candida albicans blastospores (1985), Zentralbl. Bakteriol. Mikrobiol. Hyg. A, 260, 523-538.
Organisms: Candida albicans
Substrates and products: substrate specificity
Inhibitors (-): Butanedione; pepstatin
Localisation: cell envelope
Source tissue: blastospore
Molecular weight: 86000 Da (Candida albicans)
pH optimum: 3.5
pH stability: 6 (unstable above)

Negi, M.; Tsuboi, R.; Matsui, T.; Ogawa, H. Isolation and characterization of proteinase from Candida albicans: substrate specificity (1984), J. Invest. Dermatol., 83, 32-36.
Organisms: Candida albicans
Natural substrates and products: the enzyme plays an important role in superficial infection by affecting the human stratum corneum of the skin and nail
Substrates and products: Albumin + H2O -> ?; Hemoglobin + H2O -> ?; Human stratum corneum + H2O -> ?; Keratin + H2O -> ?
Inhibitors (-): 1,2-epoxy-3-(4-nitrophenoxy)propane (not); chymostatin; Diazoacetylnorleucine methyl ester (not); pepstatin
Post-translational modification: glycoprotein
Subunits: monomer (1 * 42000, Candida albicans, SDS-PAGE)
Molecular weight: 42000 Da (Candida albicans, gel filtration)
pH optimum: 4
pH range: 2.5-6 (inactive below and above)
Thermal stability: 50 °C (stable at)

Skrbec, D.; Romeo, D. Inhibition of Candida albicans secreted aspartic protease by a novel series of peptidomimetics, also active on the HIV-1 protease (2002), Biochem. Biophys. Res. Commun., 297, 1350-1353.
Organisms: Candida albicans, Candida albicans H12
Natural substrates and products: protein + H2O -> hydrolyzed protein [Candida albicans, Candida albicans H12]
Substrates and products: Arg-Glu-[5-(aminoethyl)aminonaphthalene sulfonate]-Ile-His-Pro-Phe-His-Leu-Val-Ile-His-Thr-Lys-[4'-dimethylaminoazobenzene-4-carboxylate]-Arg + H2O -> ? [Candida albicans, Candida albicans H12]; Bovine serum albumin + H2O -> Hydrolyzed bovine serum albumin [Candida albicans, Candida albicans H12]
Inhibitors (-): acetyl-Phe-Ile-Phe-psi[OH-OH]-Phe-Glu-Phe-acetyl (transition-state peptidomimetic TS-41) [Candida albicans]; acetyl-Trp-Phe-psi[OH-OH]-Phe-Trp-acetyl (transition-state peptidomimetic TS-49) [Candida albicans]; acetyl-Trp-Ser-Phe-psi[OH-OH]-Phe-kynurenic acid (transition-state peptidomimetic TS-57) [Candida albicans]; acetyl-Trp-Val-Phe-psi[OH-OH]-Phe-Glu-Phe-acetyl (transition-state peptidomimetic TS-43) [Candida albicans]; acetyl-Trp-Val-Phe-psi[OH-OH]-Phe-Val-acetyl (transition-state peptidomimetic TS-75) [Candida albicans]; acetyl-Trp-Val-Phe-psi[OH-OH]-Phe-Val-Trp-acetyl (transition-state peptidomimetic TS-42) [Candida albicans]; Arg-Ile-Phe-psi[CH2-NH]-Phe-Gln-Arg (transition-state peptidomimetic TS-2) [Candida albicans]; kynurenic acid-Dtg-Phe-psi(S,R,S)[OH]-Phe-dimethylphenoxyacetic acid (transition-state peptidomimetic TS-92) [Candida albicans]; kynurenic acid-Dtg-Phe-psi[OH-OH]-Phe-phenoxyacetic acid (transition-state peptidomimetic TS-63) [Candida albicans]; kynurenic acid-Thr-Phe-psi(S,R,S)[OH]-Phe-dimethylphenoxyacetic acid (transition-state peptidomimetic TS-93) [Candida albicans]; kynurenic acid-Thr-Phe-psi[OH-OH]-Phe-kynurenic acid (transition-state peptidomimetic TS-59) [Candida albicans]; kynurenic acid-Val-Phe-psi(S,R,S)[OH]-Phe-dimethylphenoxyacetic acid (transition-state peptidomimetic TS-94) [Candida albicans]; kynurenic acid-Val-Phe-psi(S,R,S)[OH]-Phe-Val-kynurenic acid (transition-state peptidomimetic TS-91) [Candida albicans]; kynurenic acid-Val-Phe-psi[OH-OH]-Phe-Val-kynurenic acid (best inhibitor; transition-state peptidomimetic TS-70) [Candida albicans]; Lys-Ile-Phe-psi[CH2-NH]-Phe-Gln-Arg (transition-state peptidomimetic TS-23) [Candida albicans]; t-butoxylcarbonyl-Phe-psi[OH-OH]-Phe-Dtg-phenoxyacetic acid (transition-state peptidomimetic TS-54) [Candida albicans]; t-butoxylcarbonyl-Phe-psi[OH-OH]-Phe-Glu-Phe-acetyl (transition-state peptidomimetic TS-53) [Candida albicans]; Trp-Ile-Phe-psi[CH2-NH]-Phe-Gln-Trp (transition-state peptidomimetic TS-10) [Candida albicans]; Xan-Dtg-Val-psi(S,R,S)[OH]-Val-Dtg-Xan (transition-state peptidomimetic TS-90) [Candida albicans]
Molecular weight: 44000 Da (SDS-PAGE) [Candida albicans]
Purification: from the culture medium of a virulent strain [Candida albicans]
Names used: SAP2 [Candida albicans]; secreted aspartic protease [Candida albicans]

Pranav Kumar, S.K.; Kulkarni, V.M. Insights into the selective inhibition of Candida albicans secreted aspartyl protease: a docking analysis study (2002), Bioorg. Med. Chem., 10, 1153-1170.
Organisms: Candida albicans
Protein: SAP2 (P0CS83)
Inhibitors (-): inhibitor A-70450
Crystal structure: complexed with inhibitor A-70450
Application: medicine (biochemical target for drug development against clinically important fungal infections)
Names used: SAP; SAP2X (closely related clinical isolate); secreted aspartyl protease

Dostal, J.; Dlouha, H.; Malon, P.; Pichova, I.; Hruskova-Heidingsfeldova, O. The precursor of secreted aspartic proteinase Sapp1p from Candida parapsilosis can be activated both autocatalytically and by a membrane-bound processing proteinase (2005), Biol. Chem., 386, 791-799.
Organisms: Candida parapsilosis
Substrates and products: Ala-Thr-His-Gln-Val-Tyr-4-nitrophenylalanine-Val-Arg-Lys-Ala + H2O -> Ala-Thr-His-Gln-Val-Tyr + 4-nitrophenylalanine-Val-Arg-Lys-Ala; Lys-Pro-Ala-Glu-Phe-4-nitrophenylalanine-Ala-Leu + H2O -> Lys-Pro-Ala-Glu-Phe + 4-nitrophenylalanine-Ala-Leu; Lys-Pro-Leu-Glu-Met-4-nitrophenylalanine-Ala-Leu + H2O -> Lys-Pro-Leu-Glu-Met + 4-nitrophenylalanine-Ala-Leu
Inhibitors (-): isovaleryl-Val-Val-statyl-Ala-statyl-OH; tert-butoxycarbonyl-Val-Val-(3R,4R)-4-amino-3-hydroxy-5-phenylpentanoyl-Ala-phenylstatyl-O-methyl ester; tert-butoxycarbonyl-Val-Val-phenylstatyl-Ala-(3R,4R)-4-amino-3-hydroxy-5-phenylpentanoyl-OH; tert-butoxycarbonyl-Val-Val-phenylstatyl-Ala-O-methyl ester; tert-butoxycarbonyl-Val-Val-phenylstatyl-Ala-phenylstatyl-NH2; tert-butoxycarbonyl-Val-Val-phenylstatyl-Ala-phenylstatyl-O-methyl ester; tert-butoxycarbonyl-Val-Val-phenylstatyl-Ala-phenylstatyl-OH
Ki: 0.0000003 mM for isovaleryl-Val-Val-statyl-Ala-statyl-OH; 0.0000004 mM for tert-butoxycarbonyl-Val-Val-phenylstatyl-Ala-phenylstatyl-O-methyl ester; 0.0000009 mM for tert-butoxycarbonyl-Val-Val-phenylstatyl-Ala-(3R,4R)-4-amino-3-hydroxy-5-phenylpentanoyl-OH; 0.00000254 mM for tert-butoxycarbonyl-Val-Val-phenylstatyl-Ala-phenylstatyl-NH2; 0.0000065 mM for tert-butoxycarbonyl-Val-Val-phenylstatyl-Ala-O-methyl ester; 0.0000066 mM for tert-butoxycarbonyl-Val-Val-phenylstatyl-Ala-phenylstatyl-OH; 0.005301 mM for tert-butoxycarbonyl-Val-Val-(3R,4R)-4-amino-3-hydroxy-5-phenylpentanoyl-Ala-phenylstatyl-O-methyl ester
KM: 0.0092 mM for Lys-Pro-Ala-Glu-Phe-4-nitrophenylalanine-Ala-Leu; 0.0122 mM for Ala-Thr-His-Gln-Val-Tyr-4-nitrophenylalanine-Val-Arg-Lys-Ala; 0.0129 mM for Lys-Pro-Leu-Glu-Met-4-nitrophenylalanine-Ala-Leu
kcat: 1.41 s-1 for Ala-Thr-His-Gln-Val-Tyr-4-nitrophenylalanine-Val-Arg-Lys-Ala; 24.11 s-1 for Lys-Pro-Leu-Glu-Met-4-nitrophenylalanine-Ala-Leu; 31.8 s-1 for Lys-Pro-Ala-Glu-Phe-4-nitrophenylalanine-Ala-Leu
Post-translational modification: proteolytic modification (the Sapp1 precursor can be processed autocatalytically and by a membrane-bound processing proteinase. The pro-segment is indispensable for Sapp1p to attain an appropriate structure)
Cloning: expression in Escherichia coli
Purification: recombinant
Names used: Sapp1p

Kalkanci, A.; Bozdayi, G.; Biri, A.; Kustimur, S. Distribution of secreted aspartyl proteinases using a polymerase chain reaction assay with SAP specific primers in Candida albicans isolates (2005), Folia Microbiol. (Praha), 50, 409-413.
Organisms: Candida albicans
Protein: SAP1 (P0CY27), SAP3 (P0CY29), SAP2 (P0DJ06), SAP5 (P43094), SAP4 (Q5A8N2), SAP6 (Q5AC08)
Natural substrates and products: isoenzyme SAP1 is related to the vaginopathic potential of Candida albicans; isoenzyme SAP2 is related to the vaginopathic potential of Candida albicans; isoenzyme SAP3 is related to the vaginopathic potential of Candida albicans; isoenzyme SAP4 is correlated with systemic infections by Candida albicans; isoenzyme SAP5 is correlated with systemic infections by Candida albicans; isoenzyme SAP6 is correlated with systemic infections by Candida albicans
Names used: SAP1; SAP2; SAP3; SAP4; SAP5; SAP6; secretory aspartyl proteinase SAP3p; secretory aspartyl proteinase SAP4p; secretory aspartyl proteinase SAP5p; secretory aspartyl proteinase SAP6p

Foundling, S.I. Candidapepsin (2004), Handbook of proteolytic enzymes (Barrett, A. J. , Rawlings, N. D. , Woessner, J. F. , eds. ) Academic Press, 1, 115-120.
Organisms: Candida albicans
Protein: SAP1 (P0CY27), SAP2 (P0DJ06)
Natural substrates and products: candidapepsin is implicated in the degradation of host proteins involved in defense and barrier function; candidapepsin is implicated in the degradation of host proteins involved in defense and barrier function. Sap2p degrades the Fc portion of IgG, IgA, complement factor C3 and endogenous protease inhibitors in human serum
Substrates and products: 4-(4-dimethylaminophenylazo)benzoyl-gamma-aminobutyryl-Ile-His-Pro-Phe-His-Leu-Val-Ile-His-Thr-[5-(2-aminoethyl)-amino]naphthalene-1-sulfonic acid + H2O -> 4-(4-dimethylaminophenylazo)benzoyl-gamma-aminobutyryl-Ile-His-Pro-Phe-His-Leu-Val-Ile-His + Thr-[5-(2-aminoethyl)-amino]naphthalene-1-sulfonic acid; 4-(4-dimethylaminophenylazo)benzoyl-gamma-aminobutyryl-Ile-His-Pro-Phe-His-Leu-Val-Ile-His-Thr-[5-(2-aminoethyl)-amino]naphthalene-1-sulfonic acid + H2O -> ?; Albumin + H2O -> ? (cleavage by Sap2p shows a low side-chain specificity); Lys-Pro-Ala-Arg-Phe-Nph-Arg-Leu + H2O -> ?; Lys-Pro-Ala-Arg-Phe-Nph-Arg-Leu + H2O -> Lys-Pro-Ala-Arg-Phe + Nph-Arg-Leu; extremely broad specificity range; oxidized insulin B chain + H2O -> ? (cleavage sites of Sap2p: FV-/-NQHLCGSHL-/-V-/-EA-/-LYLVCGERGFF-/-YTPKA)
Inhibitors (-): pepstatin A (IC50 for sap2p: 27 nM; IC50 for sap2p: 27 nM); ritonavir; squinavir
Ki: 0.0003 mM for ritonavir; 0.0068 mM for squinavir
IC50: 0.000027 mM for pepstatin A (IC50 for sap2p: 27 nM)
KM: 0.008 mM for Lys-Pro-Ala-Arg-Phe-Nph-Arg-Leu (pH 3.25, isoenzyme Sap2p); 4.3 mM for 4-(4-dimethylaminophenylazo)benzoyl-gamma-aminobutyryl-Ile-HIs-Pro-Phe-His-Leu-Val-Ile-His-Thr-[5-(2-aminoethyl)-amino]naphthalene-1-sulfonic acid (isoenzyme Sap2p)
pH optimum: 4.5 (isoenzyme Sap2p, hydrolysis of 4-(4-dimethylaminophenylazo)benzoyl-gamma-aminobutyryl-Ile-HIs-Pro-Phe-His-Leu-Val-Ile-His-Thr-[5-(2-aminoethyl)-amino]naphthalene-1-sulfonic acid)
Crystal structure: Sap2p-inhibitor complex solved to 2.1 A
Renaturation: if the SAP1 gene having a deletion of the propeptide is expressed in Pichia pastoris, the protein accumulates in the cell and fails to be secreted
Names used: candialbicin; SAP11; Sap2p; secreted aspartic proteinase 1; secreted aspartic proteinase 2; secretory aspartyl proteinase SAP1; secretory aspartyl proteinase SAP2p

Vilanova, M.; Teixeira, L.; Caramalho, I.; Torrado, E.; Marques, A.; Madureira, P.; Ribeiro, A.; Ferreira, P.; Gama, M.; Demengeot, J. Protection against systemic candidiasis in mice immunized with secreted aspartic proteinase 2 (2004), Immunology, 111, 334-342.
Organisms: Candida albicans
Protein: SAP2 (P0DJ06)
Application: medicine (protection against systemic candidiasis in mice immunized with secreted aspartic proteinase 2)
Names used: secreted aspartic proteinase 2

Taylor, B.N.; Staib, P.; Binder, A.; Biesemeier, A.; Sehnal, M.; Roellinghoff, M.; Morschhaeuser, J.; Schroeppel, K. Profile of Candida albicans-secreted aspartic proteinase elicited during vaginal infection (2005), Infect. Immun., 73, 1828-1835.
Organisms: Candida albicans
Protein: profile of Candida albicans-secreted aspartic proteinase elicited during vaginal infection
Names used: Candida albicans-secreted aspartic proteinase

Schaller, M.; Korting, H.C.; Borelli, C.; Hamm, G.; Hube, B. Candida albicans-secreted aspartic proteinases modify the epithelial cytokine response in an in vitro model of vaginal candidiasis (2005), Infect. Immun., 73, 2758-2765.
Organisms: Candida albicans
Natural substrates and products: distinct secreted aspartic proteinase plays a crucial role in the induction of chemokine response during Candida albicans vaginal infections
Names used: Candida albicans-secreted aspartic proteinase

Tavanti, A.; Pardini, G.; Campa, D.; Davini, P.; Lupetti, A.; Senesi, S. Differential expression of secretory aspartyl proteinase genes (SAP1-10) in oral Candida albicans isolates with distinct karyotypes (2004), J. Clin. Microbiol., 42, 4726-4734.
Organisms: Candida albicans
Protein: differential expression of secretory aspartyl proteinase genes (SAP1-10) in oral Candida albicans isolates with distinct karyotype
Names used: SAP

Staib, P.; Lermann, U.; Blass-Warmuth, J.; Degel, B.; Wuerzner, R.; Monod, M.; Schirmeister, T.; Morschhaeuser, J. Tetracycline-inducible expression of individual secreted aspartic proteases in Candida albicans allows isoenzyme-specific inhibitor screening (2008), Antimicrob. Agents Chemother., 52, 146-156.
Organisms: Candida albicans
Protein: SAP1 (P0CY27), SAP3 (P0CY29), SAP2 (P0DJ06), SAP5 (P43094), SAP9 (Q59SU1), SAP7 (Q59VH7), SAP4 (Q5A8N2), SAP8 (Q5AEM6)
Inhibitors (-): pepstatin; ritonavir; saquinavir
Source tissue: culture condition:bovine serum albumin-grown cell; culture supernatant
Names used: Sap1p; Sap2p; Sap3p; Sap4p; Sap5p; Sap6p; Sap7p; Sap8p; Sap9p

Majer, F.; Pavlickova, L.; Majer, P.; Hradilek, M.; Dolejsi, E.; Hruskova-Heidingsfeldova, O.; Pichova, I. Structure-based specificity mapping of secreted aspartic proteases of Candida parapsilosis, Candida albicans, and Candida tropicalis using peptidomimetic inhibitors and homology modeling (2006), Biol. Chem., 387, 1247-1254.
Organisms: Candida albicans, Candida parapsilosis, Candida tropicalis
Protein: SAP2 (P0DJ06) [Candida albicans]; SAPP1 (P32951) [Candida parapsilosis]; SAPT1 (Q00663) [Candida tropicalis]
Inhibitors (-): (2R,3S)-phenylnorstatine (the 2R hydroxyl compound is 100- to 1000fold more potent than the 2S hydroxyl derivative) [Candida albicans, Candida parapsilosis, Candida tropicalis]; (2S,3S)-phenylnorstatine (the 2R hydroxyl compound is 100- to 1000fold more potent than the 2S hydroxyl derivative) [Candida albicans, Candida parapsilosis, Candida tropicalis]; (3S,4S)-phenylstatine [Candida albicans, Candida parapsilosis, Candida tropicalis]; (3S,4S)-statine [Candida albicans, Candida parapsilosis, Candida tropicalis]
Names used: Sap2p [Candida albicans]; Sapp1p [Candida parapsilosis]; Sapt1p [Candida tropicalis]; secreted aspartic protease [Candida albicans, Candida parapsilosis, Candida tropicalis]

Mendes, A.; Mores, A.U.; Carvalho, A.P.; Rosa, R.T.; Samaranayake, L.P.; Rosa, E.A. Candida albicans biofilms produce more secreted aspartyl protease than the planktonic cells (2007), Biol. Pharm. Bull., 30, 1813-1815.
Organisms: Candida albicans
Protein: 21 different strains of Candida albicans
Specific activity: the specific activity ratio biofilm:planktonic is 3.1:1
Localisation: apical part of cell (apical compartment of filamentous cell)
Source tissue: biofilm (biofilms of Candida albicans secrete more SAPs than the planktonic form); culture condition:glucose-grown cell; planktonic cell (biofilms of Candida albicans secrete more SAPs than the planktonic form)

Degel, B.; Staib, P.; Rohrer, S.; Scheiber, J.; Martina, E.; Buechold, C.; Baumann, K.; Morschhaeuser, J.; Schirmeister, T. Cis-configured aziridines are new pseudo-irreversible dual-mode inhibitors of Candida albicans secreted aspartic protease 2 (2008), ChemMedChem, 3, 302-315.
Organisms: Candida albicans
Protein: SAP2 (P0DJ06)
Inhibitors (-): cis-configured epoxides and aziridines containing hydrophobic moieties and amino acid esters as new potential inhibitors
Ki: second order inhibition rate constants between 56.000 and 121.000M(-1)min(-1) for cis-configured epoxides and aziridines
Names used: aspartic protease 2; SAP2

Merkerova, M.; Dostal, J.; Hradilek, M.; Pichova, I.; Hruskova-Heidingsfeldova, O. Cloning and characterization of Sapp2p, the second aspartic proteinase isoenzyme from Candida parapsilosis (2006), FEMS Yeast Res., 6, 1018-1026.
Organisms: Candida parapsilosis
Protein: SAPP2 (P32950) (SAPP2 (P32950): strain CP386/IDE98 isolated from human ear and CP924/IDE03 isolated from human urine; CP386/IDE98 P32950 strain CP386/IDE98 isolated from human ear and CP924/IDE03 isolated from human urine)
Substrates and products: dabcyl-Glu-His-Val-Lys-Leu-Val-Glu-EDANS -> dabcyl-Glu-His-Val-Lys-COOH + Leu-Val-Glu-EDANS; dabcyl-Glu-His-Val-Lys-Leu-Val-Glu-EDANS -> CP386/IDE98 dabcyl-Glu-His-Val-Lys-COOH + Leu-Val-Glu-EDANS; dabcyl-Pro-Lys-Val-Glu-Leu-Thr-Gly-Glu-EDANS -> dabcyl-Pro-Lys-Val-Glu-COOH + Leu-Thr-Gly-Glu-EDANS; dabcyl-Pro-Lys-Val-Glu-Leu-Thr-Gly-Glu-EDANS -> CP386/IDE98 dabcyl-Pro-Lys-Val-Glu-COOH + Leu-Thr-Gly-Glu-EDANS; sapp2p fails to cleave Lys-Pro-Ala-Glu-Phe-Phe(p-NO2)-Ala-Leu; products: (not stated); sapp2p fails to cleave Lys-Pro-Ala-Glu-Phe-Phe(p-NO2)-Ala-Leu; products: CP386/IDE98
Source tissue: culture supernatant
Cloning: expression of the Sapp2p precursor in E.coli
Names used: Sapp2p

Jackson, B.E.; Wilhelmus, K.R.; Hube, B. The role of secreted aspartyl proteinases in Candida albicans keratitis (2007), Invest. Ophthalmol. Vis. Sci., 48, 3559-3565.
Organisms: Candida albicans
Protein: SAP6 (P43095)
Localisation: extracellular
Source tissue: hypha (the expression of SAP6 and the production of fungal hyphae are correlated)
Names used: SAP6

Barelle, C.J.; Duncan, V.M.; Brown, A.J.; Gow, N.A.; Odds, F.C. Azole antifungals induce up-regulation of SAP4, SAP5 and SAP6 secreted proteinase genes in filamentous Candida albicans cells in vitro and in vivo (2008), J. Antimicrob. Chemother., 61, 315-322.
Organisms: Candida albicans
Protein: SAP5 (P43094), SAP6 (P43095), SAP4 (Q5A8N2)
Activators (+): fluconazole (enhances expression of SAP4-GFP and SAP6-GFP and reduces growth of Candida albicans to 60% to 80% at 0.5 mg/l); fluconazole (enhances expression of SAP4-GFP and SAP6-GFP and reduces growth of Candida albicans to 60% to 80% at 0.5 mg/l, respectively)
Localisation: apical part of cell (apical compartment of filamentous cell); expression in all cell compartments
Source tissue: hypha
Names used: SAP4; SAP5; SAP6

Borelli, C.; Ruge, E.; Lee, J.H.; Schaller, M.; Vogelsang, A.; Monod, M.; Korting, H.C.; Huber, R.; Maskos, K. X-ray structures of Sap1 and Sap5: Structural comparison of the secreted aspartic proteinases from Candida albicans (2008), Proteins, 272, 1308-1319.
Organisms: Candida albicans
Protein: SAP3 (P0CY29)
Inhibitors (-): pepstatin A
Ki: 0.017 mM for pepstatin A
Source tissue: culture supernatant
Crystal structure: Sap3 with PepA in the presence of 10 mM zinc acetate, Sap3 without PepA in the presence of 0.2M potassium bromide, 15% PEG4000 and 0.1 M cacodylic acid/NaOH, pH 6.5. The Sap3 protein crystallizes in the trigonal space group P3(2)21 containing one molecule per asymmetric unit.
Cloning: expression in Pichia pastoris
Purification: anion exchange chromatography
Names used: aspartic proteinase 3; SAP3

Borelli, C.; Ruge, E.; Lee, J.H.; Schaller, M.; Vogelsang, A.; Monod, M.; Korting, H.C.; Huber, R.; Maskos, K. X-ray structures of Sap1 and Sap5: Structural comparison of the secreted aspartic proteinases from Candida albicans (2008), Proteins, 72, 1308-1319.
Organisms: Candida albicans
Protein: SAP1 (P0CY27), SAP5 (P43094) (SAP1 (P0CY27): SAP1; SAP5 (P43094): Sap5)
Crystal structure: X-ray crystal structures of Sap1 and Sap5
Names used: Candidapepsin-1; SAP5